Reactions with no subsystem in Yarrowia lipolytica (part 7 of 7)
Subsystem of Loira2012_MetabolicNetwork_Y.lipolytica (BioModels MODEL1111190000), a genome-scale metabolic model of Yarrowia lipolytica. It holds 1296 reactions and 631 genes.

1050. FMN adenylyltransferase
   ATP + FMN + H+ => pyrophosphate + FAD  (mitochondrion)

1051. ribosylnicotinamide kinase
   ATP + N-ribosylnicotinamide => ADP + H+ + NMN  (cytoplasm)
   Genes: YALI0B14729g

1052. nicotinamide-nucleotide adenylyltransferase
   ATP + H+ + NMN => pyrophosphate + NAD  (cytoplasm)
   Genes: YALI0E25652g

1053. S-adenosyl-L-methionine:3-hexaprenyl-4,5-dihydroxylate O-methyltransferase
   3-hexaprenyl-4,5-dihydroxybenzoic acid + S-adenosyl-L-methionine => 3-hexaprenyl-4-hydroxy-5-methoxybenzoic acid + H+ + S-adenosyl-L-homocysteine  (mitochondrion)
   Genes: YALI0F27247g and YALI0B15664g and YALI0A09042g and YALI0F27313g and YALI0C18205g and YALI0B15884g and YALI0E15224g

1054. 3-hexaprenyl-4-hydroxy-5-methoxybenzoate decarboxylase
   3-hexaprenyl-4-hydroxy-5-methoxybenzoic acid + H+ => 2-hexaprenyl-6-methoxyphenol + CO2  (mitochondrion)

1055. 2-hexaprenyl-6-methoxyphenol monooxygenase
   2-hexaprenyl-6-methoxyphenol + oxygen => 2-hexaprenyl-6-methoxy-1,4-benzoquinone + H2O  (mitochondrion)
   Genes: YALI0F27247g and YALI0B15664g and YALI0A09042g and YALI0F27313g and YALI0C18205g and YALI0B15884g and YALI0E15224g

1056. 2-hexaprenyl-6-methoxy-1,4-benzoquinone methyltransferase
   2-hexaprenyl-6-methoxy-1,4-benzoquinone + S-adenosyl-L-methionine => 2-hexaprenyl-6-methoxy-3-methyl-1,4-benzoquinone + H+ + S-adenosyl-L-homocysteine  (mitochondrion)
   Genes: YALI0F27247g and YALI0B15664g and YALI0A09042g and YALI0F27313g and YALI0C18205g and YALI0B15884g and YALI0E15224g

1057. quinone oxidoreductase
   2-hexaprenyl-6-methoxy-3-methyl-1,4-benzoquinone + H+ + NADH + oxygen => 2-hexaprenyl-5-hydroxy-6-methoxy-3-methyl-1,4-benzoquinone + NAD + H2O  (mitochondrion)
   Genes: YALI0F27247g and YALI0B15664g and YALI0A09042g and YALI0F27313g and YALI0C18205g and YALI0B15884g and YALI0E15224g

1058. hexaprenyldihydroxybenzoate methyltransferase
   2-hexaprenyl-5-hydroxy-6-methoxy-3-methyl-1,4-benzoquinone + H+ + S-adenosyl-L-methionine => S-adenosyl-L-homocysteine + ubiquinol-6  (mitochondrion)
   Genes: YALI0F27247g and YALI0B15664g and YALI0A09042g and YALI0F27313g and YALI0C18205g and YALI0B15884g and YALI0E15224g

1059. squalene epoxidase (NAD)
   H+ + NADH + oxygen + squalene => (S)-2,3-epoxysqualene + NAD + H2O  (endoplasmic reticulum)
   Genes: YALI0E15730g and (YALI0D11330g or YALI0D04983g) and YALI0D12122g

1060. squalene epoxidase (NADP)
   H+ + NADPH + oxygen + squalene => (S)-2,3-epoxysqualene + NADP(+) + H2O  (endoplasmic reticulum)
   Genes: YALI0E15730g and YALI0D04422g

1061. succinate dehydrogenase (ubiquinone-6)
   FADH2 + ubiquinone-6 <=> FAD + ubiquinol-6  (mitochondrion)
   Genes: YALI0A14784g and YALI0D11374g and YALI0E29667g and YALI0D23397g

1062. sucrose hydrolyzing enxyme
   sucrose + H2O => D-fructose + D-glucose  (extracellular)
   Genes: YALI0E26719g

1063. sulfate adenylyltransferase
   ATP + H+ + sulphate => 5'-adenylyl sulfate + pyrophosphate  (cytoplasm)
   Genes: YALI0B08184g

1064. adenylyl-sulfate kinase
   5'-adenylyl sulfate + ATP => 3'-phospho-5'-adenylyl sulfate + ADP + H+  (cytoplasm)
   Genes: YALI0E00418g

1065. sulfate adenylyltransferase (ADP)
   ADP + H+ + sulphate <=> 5'-adenylyl sulfate + phosphate  (cytoplasm)
   Genes: YALI0F30349g

1066. thiamin diphosphatase
   thiamine(1+) diphosphate(1-) + 2 H2O => H+ + 2 phosphate + thiamine(1+)  (extracellular)
   Genes: YALI0C06930g

1067. thiamin phosphatase
   thiamine(1+) monophosphate + H2O => phosphate + thiamine(1+)  (extracellular)
   Genes: YALI0C06930g

1068. thioredoxin
   hydrogen peroxide + TRX1 => 2 H2O + YLR043C disulphide  (nucleus)
   Genes: YALI0F01496g and YALI0E19448g

1069. ribonucleotide reductase
   ADP + TRX1 <=> dADP + H2O + YLR043C disulphide  (nucleus)
   Genes: (YALI0F31735g or YALI0B03630g) and YALI0F01496g

1070. ribonucleotide reductase
   CDP + TRX1 <=> dCDP + H2O + YLR043C disulphide  (nucleus)
   Genes: (YALI0F31735g or YALI0B03630g) and YALI0F01496g

1071. ribonucleotide reductase
   GDP + TRX1 <=> dGDP + H2O + YLR043C disulphide  (nucleus)
   Genes: (YALI0F31735g or YALI0B03630g) and YALI0F01496g

1072. ribonucleotide reductase
   TDP + TRX1 <=> dTDP + H2O + YLR043C disulphide  (nucleus)
   Genes: (YALI0F31735g or YALI0B03630g) and YALI0F01496g

1073. threonyl-tRNA synthetase
   ATP + L-threonine + tRNA(Thr), mitchondrial => AMP + pyrophosphate + Thr-tRNA(Thr)  (mitochondrion)
   Genes: YALI0A09427g

1074. protein production
   Thr-tRNA(Thr) => protein  (mitochondrion)

1075. trans-pentaprenyltranstransferase
   isopentenyl diphosphate + pentaprenyl diphosphate => pyrophosphate + hexaprenyl diphosphate  (mitochondrion)
   Genes: YALI0C18755g

1076. tryptophanyl-tRNA synthetase
   ATP + L-tryptophan + tRNA(Trp), mitchondrial => AMP + pyrophosphate + Trp-tRNA(Trp)  (mitochondrion)
   Genes: YALI0C18425g

1077. protein production
   Trp-tRNA(Trp) => protein  (mitochondrion)

1078. type II phosphatidylinositol 4-kinase
   1-phosphatidyl-1D-myo-inositol + ATP + H+ <=> 1-phosphatidyl-1D-myo-inositol 4-phosphate + ADP  (vacuole)
   Genes: YALI0A02453g

1079. type II phosphatidylinositol 4-kinase
   ATP + phosphatidylinositol <=> 1-phosphatidyl-1D-myo-inositol 4-phosphate + ADP  (vacuole)
   Genes: YALI0A02453g

1080. UMP kinase
   ATP + UMP <=> ADP + UDP  (nucleus)
   Genes: YALI0F09339g

1081. uridylate kinase (dUMP)
   ATP + dUMP <=> ADP + dUDP  (nucleus)
   Genes: YALI0F09339g

1082. valyl-tRNA synthetase
   ATP + L-valine + tRNA(Val), mitchondrial => AMP + pyrophosphate + Val-tRNA(Val)  (mitochondrion)
   Genes: YALI0F20218g

1083. protein production
   Val-tRNA(Val) => protein  (mitochondrion)

1084. water auto-dissociation
   H+ + hydroxide <=> H2O  (cytoplasm)

1085. water auto-dissociation
   H+ + hydroxide <=> H2O  (mitochondrion)

1086. xylose reductase
   D-xylose + H+ + NADPH => NADP(+) + xylitol  (cytoplasm)
   Genes: YALI0D07634g

1087. xylitol dehydrogenase (D-xyulose-forming)
   NAD + xylitol => D-xylulose + H+ + NADH  (cytoplasm)
   Genes: YALI0A16379g

1088. xylulokinase
   ATP + D-xylulose => ADP + D-xylulose 5-phosphate + H+  (cytoplasm)
   Genes: YALI0F10923g

1089. isa acyl-CoA
   (S)-3-hydroxydecanoyl-CoA => acyl-CoA  (endoplasmic reticulum)

1090. isa acyl-CoA
   (S)-3-hydroxylauroyl-CoA => acyl-CoA  (endoplasmic reticulum)

1091. isa acyl-CoA
   3-oxodecanoyl-CoA => acyl-CoA  (endoplasmic reticulum)

1092. isa acyl-CoA
   3-oxolauroyl-CoA => acyl-CoA  (endoplasmic reticulum)

1093. isa acyl-CoA
   3-oxohexacosanoyl-CoA => acyl-CoA  (endoplasmic reticulum)

1094. isa acyl-CoA
   3-oxopalmitoyl-CoA => acyl-CoA  (endoplasmic reticulum)

1095. isa acyl-CoA
   3-oxooctadecanoyl-CoA => acyl-CoA  (endoplasmic reticulum)

1096. isa acyl-CoA
   3-oxotetradecanoyl-CoA => acyl-CoA  (endoplasmic reticulum)

1097. isa acyl-CoA
   4-hydroxybenzoyl-CoA => acyl-CoA  (endoplasmic reticulum)

1098. isa acyl-CoA
   acetoacetyl-CoA => acyl-CoA  (endoplasmic reticulum)

1099. isa acyl-CoA
   acetyl-CoA => acyl-CoA  (endoplasmic reticulum)

1100. isa acyl-CoA
   decanoyl-CoA => acyl-CoA  (endoplasmic reticulum)

1101. isa acyl-CoA
   3'-dephospho-CoA => acyl-CoA  (endoplasmic reticulum)

1102. isa acyl-CoA
   lauroyl-CoA => acyl-CoA  (endoplasmic reticulum)

1103. isa acyl-CoA
   hexacosanoyl-CoA => acyl-CoA  (endoplasmic reticulum)

1104. isa acyl-CoA
   3-hydroxy-3-methylglutaryl-CoA => acyl-CoA  (endoplasmic reticulum)

1105. isa acyl-CoA
   itaconyl-CoA => acyl-CoA  (endoplasmic reticulum)

1106. isa acyl-CoA
   malonyl-CoA => acyl-CoA  (endoplasmic reticulum)

1107. isa acyl-CoA
   oleoyl-CoA => acyl-CoA  (endoplasmic reticulum)

1108. isa acyl-CoA
   octanoyl-CoA => acyl-CoA  (endoplasmic reticulum)

1109. isa acyl-CoA
   4-coumaroyl-CoA => acyl-CoA  (endoplasmic reticulum)

1110. isa acyl-CoA
   palmitoyl-CoA => acyl-CoA  (endoplasmic reticulum)

1111. isa acyl-CoA
   pimeloyl-CoA => acyl-CoA  (endoplasmic reticulum)

1112. isa acyl-CoA
   propionyl-CoA => acyl-CoA  (endoplasmic reticulum)

1113. isa acyl-CoA
   stearoyl-CoA => acyl-CoA  (endoplasmic reticulum)

1114. isa acyl-CoA
   succinyl-CoA => acyl-CoA  (endoplasmic reticulum)

1115. isa acyl-CoA
   tetracosanoyl-CoA => acyl-CoA  (endoplasmic reticulum)

1116. isa acyl-CoA
   myristoyl-CoA => acyl-CoA  (endoplasmic reticulum)

1117. isa acyl-CoA
   trans-dec-2-enoyl-CoA => acyl-CoA  (endoplasmic reticulum)

1118. isa acyl-CoA
   trans-dodec-2-enoyl-CoA => acyl-CoA  (endoplasmic reticulum)

1119. isa acyl-CoA
   trans-hexacos-2-enoyl-CoA => acyl-CoA  (endoplasmic reticulum)

1120. isa acyl-CoA
   hexadec-2-enoyl-CoA => acyl-CoA  (endoplasmic reticulum)

1121. isa acyl-CoA
   trans-octadec-2-enoyl-CoA => acyl-CoA  (endoplasmic reticulum)

1122. isa acyl-CoA
   trans-tetradec-2-enoyl-CoA => acyl-CoA  (endoplasmic reticulum)

1123. isa acyl-CoA
   (S)-3-hydroxydecanoyl-CoA => acyl-CoA  (lipid particle)

1124. glycerol-3-phosphate/dihydroxyacetone phosphate acyltransferase
   acyl-CoA + dihydroxyacetone phosphate <=> acylglycerone phosphates + CoA  (lipid particle)
   Genes: YALI0C00209g

1125. isa acyl-CoA
   (S)-3-hydroxylauroyl-CoA => acyl-CoA  (lipid particle)

1126. isa acyl-CoA
   (S)-3-hydroxyhexacosanoyl-CoA => acyl-CoA  (lipid particle)

1127. isa acyl-CoA
   (S)-3-hydroxypalmitoyl-CoA => acyl-CoA  (lipid particle)

1128. isa acyl-CoA
   3-hydroxyoctadecanoyl-CoA => acyl-CoA  (lipid particle)

1129. isa acyl-CoA
   (S)-3-hydroxytetradecanoyl-CoA => acyl-CoA  (lipid particle)

1130. isa acyl-CoA
   3-oxodecanoyl-CoA => acyl-CoA  (lipid particle)

1131. isa acyl-CoA
   3-oxolauroyl-CoA => acyl-CoA  (lipid particle)

1132. isa acyl-CoA
   3-oxohexacosanoyl-CoA => acyl-CoA  (lipid particle)

1133. isa acyl-CoA
   3-oxopalmitoyl-CoA => acyl-CoA  (lipid particle)

1134. isa acyl-CoA
   3-oxooctadecanoyl-CoA => acyl-CoA  (lipid particle)

1135. isa acyl-CoA
   3-oxotetradecanoyl-CoA => acyl-CoA  (lipid particle)

1136. isa acyl-CoA
   4-hydroxybenzoyl-CoA => acyl-CoA  (lipid particle)

1137. isa acyl-CoA
   acetoacetyl-CoA => acyl-CoA  (lipid particle)

1138. isa acyl-CoA
   acetyl-CoA => acyl-CoA  (lipid particle)

1139. isa acyl-CoA
   decanoyl-CoA => acyl-CoA  (lipid particle)

1140. isa acyl-CoA
   3'-dephospho-CoA => acyl-CoA  (lipid particle)

1141. isa acyl-CoA
   lauroyl-CoA => acyl-CoA  (lipid particle)

1142. isa acyl-CoA
   hexacosanoyl-CoA => acyl-CoA  (lipid particle)

1143. isa acyl-CoA
   3-hydroxy-3-methylglutaryl-CoA => acyl-CoA  (lipid particle)

1144. isa acyl-CoA
   itaconyl-CoA => acyl-CoA  (lipid particle)

1145. isa acyl-CoA
   malonyl-CoA => acyl-CoA  (lipid particle)

1146. isa acyl-CoA
   oleoyl-CoA => acyl-CoA  (lipid particle)

1147. isa acyl-CoA
   octanoyl-CoA => acyl-CoA  (lipid particle)

1148. isa acyl-CoA
   4-coumaroyl-CoA => acyl-CoA  (lipid particle)

1149. isa acyl-CoA
   palmitoyl-CoA => acyl-CoA  (lipid particle)

1150. isa acyl-CoA
   pimeloyl-CoA => acyl-CoA  (lipid particle)

1151. isa acyl-CoA
   propionyl-CoA => acyl-CoA  (lipid particle)

1152. isa acyl-CoA
   stearoyl-CoA => acyl-CoA  (lipid particle)

1153. isa acyl-CoA
   succinyl-CoA => acyl-CoA  (lipid particle)

1154. isa acyl-CoA
   tetracosanoyl-CoA => acyl-CoA  (lipid particle)

1155. isa acyl-CoA
   myristoyl-CoA => acyl-CoA  (lipid particle)

1156. isa acyl-CoA
   trans-dec-2-enoyl-CoA => acyl-CoA  (lipid particle)

1157. isa acyl-CoA
   trans-dodec-2-enoyl-CoA => acyl-CoA  (lipid particle)

1158. isa acyl-CoA
   trans-hexacos-2-enoyl-CoA => acyl-CoA  (lipid particle)

1159. isa acyl-CoA
   hexadec-2-enoyl-CoA => acyl-CoA  (lipid particle)

1160. isa acyl-CoA
   trans-octadec-2-enoyl-CoA => acyl-CoA  (lipid particle)

1161. isa acyl-CoA
   trans-tetradec-2-enoyl-CoA => acyl-CoA  (lipid particle)

1162. isa acyl-CoA
   palmitoleoyl-CoA => acyl-CoA  (endoplasmic reticulum)

1163. isa acyl-CoA
   oleoyl-CoA => acyl-CoA  (endoplasmic reticulum)

1164. isa fatty acid
   8-amino-7-oxononanoate => fatty acid  (mitochondrion)

1165. isa fatty acid
   gamma-amino-gamma-cyanobutanoic acid => fatty acid  (mitochondrion)

1166. isa fatty acid
   decanoate => fatty acid  (mitochondrion)

1167. isa fatty acid
   laurate => fatty acid  (mitochondrion)

1168. isa fatty acid
   palmitate => fatty acid  (mitochondrion)

1169. isa fatty acid
   palmitoleate => fatty acid  (mitochondrion)

1170. isa fatty acid
   hexadecanal => fatty acid  (mitochondrion)

1171. isa fatty acid
   linoleic acid => fatty acid  (mitochondrion)

1172. isa fatty acid
   octanoate => fatty acid  (mitochondrion)

1173. isa fatty acid
   lignoceric acid => fatty acid  (mitochondrion)

1174. isa fatty acid
   myristate => fatty acid  (mitochondrion)

1175. isa fatty acid
   myristoleate => fatty acid  (mitochondrion)

1176. isa fatty acid
   (S)-3-methyl-2-oxopentanoate => fatty acid  (lipid particle)

1177. steryl ester hydrolase
   ergosterol + fatty acid <=> ergosterol ester + H2O  (lipid particle)
   Genes: YALI0E32035g or YALI0E00528g

1178. steryl ester hydrolase
   fatty acid + fecosterol <=> fecosterol ester + H2O  (lipid particle)
   Genes: YALI0E32035g or YALI0E00528g

1179. steryl ester hydrolase
   fatty acid + zymosterol <=> H2O + zymosterol ester  (lipid particle)
   Genes: YALI0E32035g or YALI0E00528g

1180. isa fatty acid
   gamma-aminobutyrate => fatty acid  (lipid particle)

1181. isa fatty acid
   8-amino-7-oxononanoate => fatty acid  (lipid particle)

1182. isa fatty acid
   gamma-amino-gamma-cyanobutanoic acid => fatty acid  (lipid particle)

1183. isa fatty acid
   decanoate => fatty acid  (lipid particle)

1184. isa fatty acid
   laurate => fatty acid  (lipid particle)

1185. isa fatty acid
   palmitate => fatty acid  (lipid particle)

1186. isa fatty acid
   palmitoleate => fatty acid  (lipid particle)

1187. isa fatty acid
   hexadecanal => fatty acid  (lipid particle)

1188. isa fatty acid
   linoleic acid => fatty acid  (lipid particle)

1189. isa fatty acid
   octanoate => fatty acid  (lipid particle)

1190. isa fatty acid
   lignoceric acid => fatty acid  (lipid particle)

1191. isa fatty acid
   myristate => fatty acid  (lipid particle)

1192. isa fatty acid
   myristoleate => fatty acid  (lipid particle)

1193. isa fatty acid
   (S)-3-methyl-2-oxopentanoate => fatty acid  (cell envelope)

1194. isa fatty acid
   gamma-aminobutyrate => fatty acid  (cell envelope)

1195. isa fatty acid
   8-amino-7-oxononanoate => fatty acid  (cell envelope)

1196. isa fatty acid
   gamma-amino-gamma-cyanobutanoic acid => fatty acid  (cell envelope)

1197. isa fatty acid
   decanoate => fatty acid  (cell envelope)

1198. isa fatty acid
   laurate => fatty acid  (cell envelope)

1199. isa fatty acid
   palmitate => fatty acid  (cell envelope)

1200. isa fatty acid
   palmitoleate => fatty acid  (cell envelope)

1201. isa fatty acid
   hexadecanal => fatty acid  (cell envelope)

1202. isa fatty acid
   linoleic acid => fatty acid  (cell envelope)

1203. isa fatty acid
   octanoate => fatty acid  (cell envelope)

1204. isa fatty acid
   lignoceric acid => fatty acid  (cell envelope)

1205. isa fatty acid
   myristate => fatty acid  (cell envelope)

1206. isa fatty acid
   myristoleate => fatty acid  (cell envelope)

1207. isa fatty acid
   (S)-3-methyl-2-oxopentanoate => fatty acid  (extracellular)

1208. phospholipase B
   fatty acid + H+ + sn-glycero-3-phosphocholine <=> 1-acylglycerophosphocholine + H2O  (extracellular)
   Genes: YALI0F19228g or YALI0F14113g or YALI0E16060g or YALI0D08206g or YALI0B01771g

1209. isa fatty acid
   gamma-aminobutyrate => fatty acid  (extracellular)

1210. isa fatty acid
   8-amino-7-oxononanoate => fatty acid  (extracellular)

1211. isa fatty acid
   gamma-amino-gamma-cyanobutanoic acid => fatty acid  (extracellular)

1212. isa fatty acid
   decanoate => fatty acid  (extracellular)

1213. isa fatty acid
   laurate => fatty acid  (extracellular)

1214. isa fatty acid
   palmitate => fatty acid  (extracellular)

1215. isa fatty acid
   palmitoleate => fatty acid  (extracellular)

1216. isa fatty acid
   hexadecanal => fatty acid  (extracellular)

1217. isa fatty acid
   linoleic acid => fatty acid  (extracellular)

1218. isa fatty acid
   octanoate => fatty acid  (extracellular)

1219. isa fatty acid
   lignoceric acid => fatty acid  (extracellular)

1220. isa fatty acid
   myristate => fatty acid  (extracellular)

1221. isa fatty acid
   myristoleate => fatty acid  (extracellular)

1222. isa fatty acid
   (S)-3-methyl-2-oxopentanoate => fatty acid  (endoplasmic reticulum)

1223. isa fatty acid
   gamma-aminobutyrate => fatty acid  (endoplasmic reticulum)

1224. isa fatty acid
   8-amino-7-oxononanoate => fatty acid  (endoplasmic reticulum)

1225. isa fatty acid
   gamma-amino-gamma-cyanobutanoic acid => fatty acid  (endoplasmic reticulum)

1226. isa fatty acid
   decanoate => fatty acid  (endoplasmic reticulum)

1227. isa fatty acid
   laurate => fatty acid  (endoplasmic reticulum)

1228. isa fatty acid
   palmitate => fatty acid  (endoplasmic reticulum)

1229. isa fatty acid
   palmitoleate => fatty acid  (endoplasmic reticulum)

1230. isa fatty acid
   linoleic acid => fatty acid  (endoplasmic reticulum)

1231. isa fatty acid
   octanoate => fatty acid  (endoplasmic reticulum)

1232. isa fatty acid
   myristate => fatty acid  (endoplasmic reticulum)

1233. isa fatty acid
   myristoleate => fatty acid  (endoplasmic reticulum)

1234. isa fatty acid
   cerotic acid => fatty acid  (lipid particle)

1235. serine palmitotransferase
   L-serine + palmitoyl-CoA <=> 3-ketosphinganine + CO2 + CoA  (endoplasmic reticulum)
   Genes: YALI0C03179g and YALI0F15345g

1236. IPC synthase
   1D-myo-inositol 1-phosphate + ceramide-2' (C24) <=> inositol-P-ceramide B' (C24)  (Golgi)
   Genes: YALI0E16434g

1237. MIPC synthase
   GDP-alpha-D-mannose + inositol-P-ceramide B' (C24) <=> mannosylinositol phosphorylceramide B' (C24)  (Golgi)
   Genes: YALIUNK4

1238. inositolphosphotransferase
   1D-myo-inositol 1-phosphate + mannosylinositol phosphorylceramide B' (C24) <=> inositol phosphomannosylinositol phosphoceramide B' (C24)  (Golgi)
   Genes: YALIUNK3

1239. isa M(IP)2C
   inositol phosphomannosylinositol phosphoceramide B' (C24) => inositol phosphomannosylinositol phosphoceramide  (Golgi)

1240. IPC synthase
   1D-myo-inositol 1-phosphate + ceramide-2' (C26) <=> inositol-P-ceramide B' (C26)  (Golgi)
   Genes: YALI0E16434g

1241. IPC synthase
   1D-myo-inositol 1-phosphate + ceramide-3 (C24) <=> inositol-P-ceramide C (C24)  (Golgi)
   Genes: YALI0E16434g

1242. IPC synthase
   1D-myo-inositol 1-phosphate + ceramide-3 (C26) <=> inositol-P-ceramide C (C26)  (Golgi)
   Genes: YALI0E16434g

1243. IPC synthase
   1D-myo-inositol 1-phosphate + ceramide-1 (C24) <=> inositol-P-ceramide A (C24)  (Golgi)
   Genes: YALI0E16434g

1244. IPC synthase
   1D-myo-inositol 1-phosphate + ceramide-1 (C26) <=> inositol-P-ceramide A (C26)  (Golgi)
   Genes: YALI0E16434g

1245. IPC synthase
   1D-myo-inositol 1-phosphate + ceramide-2 (C24) <=> inositol-P-ceramide B (C24)  (Golgi)
   Genes: YALI0E16434g

1246. IPC synthase
   1D-myo-inositol 1-phosphate + ceramide-2 (C26) <=> inositol-P-ceramide B (C26)  (Golgi)
   Genes: YALI0E16434g

1247. IPC synthase
   1D-myo-inositol 1-phosphate + ceramide-4 (C24) <=> inositol-P-ceramide D (C24)  (Golgi)
   Genes: YALI0E16434g

1248. IPC synthase
   1D-myo-inositol 1-phosphate + ceramide-4 (C26) <=> inositol-P-ceramide D (C26)  (Golgi)
   Genes: YALI0E16434g

1249. isa M(IP)2C
   inositol phosphomannosylinositol phosphoceramide A (C24) => inositol phosphomannosylinositol phosphoceramide  (Golgi)

1250. isa M(IP)2C
   inositol phosphomannosylinositol phosphoceramide A (C26) => inositol phosphomannosylinositol phosphoceramide  (Golgi)

1251. isa M(IP)2C
   inositol phosphomannosylinositol phosphoceramide B' (C26) => inositol phosphomannosylinositol phosphoceramide  (Golgi)

1252. isa M(IP)2C
   inositol phosphomannosylinositol phosphoceramide B (C24) => inositol phosphomannosylinositol phosphoceramide  (Golgi)

1253. isa M(IP)2C
   inositol phosphomannosylinositol phosphoceramide B (C26) => inositol phosphomannosylinositol phosphoceramide  (Golgi)

1254. isa M(IP)2C
   inositol phosphomannosylinositol phosphoceramide C (C24) => inositol phosphomannosylinositol phosphoceramide  (Golgi)

1255. isa M(IP)2C
   inositol phosphomannosylinositol phosphoceramide C (C26) => inositol phosphomannosylinositol phosphoceramide  (Golgi)

1256. isa M(IP)2C
   inositol phosphomannosylinositol phosphoceramide D (C24) => inositol phosphomannosylinositol phosphoceramide  (Golgi)

1257. isa M(IP)2C
   inositol phosphomannosylinositol phosphoceramide D (C26) => inositol phosphomannosylinositol phosphoceramide  (Golgi)

1258. IPS phospholipase C
   inositol-P-ceramide A (C24) + H2O <=> 1D-myo-inositol 3-phosphate + ceramide-1 (C24)  (mitochondrion)
   Genes: YALI0D18458g

1259. IPS phospholipase C
   inositol-P-ceramide A (C26) + H2O <=> 1D-myo-inositol 3-phosphate + ceramide-1 (C26)  (mitochondrion)
   Genes: YALI0D18458g

1260. IPS phospholipase C
   inositol-P-ceramide B' (C24) + H2O <=> 1D-myo-inositol 3-phosphate + ceramide-2' (C24)  (mitochondrion)
   Genes: YALI0D18458g

1261. IPS phospholipase C
   inositol-P-ceramide B' (C26) + H2O <=> 1D-myo-inositol 3-phosphate + ceramide-2' (C26)  (mitochondrion)
   Genes: YALI0D18458g

1262. IPS phospholipase C
   inositol-P-ceramide B (C24) + H2O <=> 1D-myo-inositol 3-phosphate + ceramide-2 (C24)  (mitochondrion)
   Genes: YALI0D18458g

1263. IPS phospholipase C
   inositol-P-ceramide B (C26) + H2O <=> 1D-myo-inositol 3-phosphate + ceramide-2 (C26)  (mitochondrion)
   Genes: YALI0D18458g

1264. IPS phospholipase C
   inositol-P-ceramide C (C24) + H2O <=> 1D-myo-inositol 3-phosphate + ceramide-3 (C24)  (mitochondrion)
   Genes: YALI0D18458g

1265. IPS phospholipase C
   inositol-P-ceramide C (C26) + H2O <=> 1D-myo-inositol 3-phosphate + ceramide-3 (C26)  (mitochondrion)
   Genes: YALI0D18458g

1266. IPS phospholipase C
   inositol-P-ceramide D (C24) + H2O <=> 1D-myo-inositol 3-phosphate + ceramide-4 (C24)  (mitochondrion)
   Genes: YALI0D18458g

1267. IPS phospholipase C
   inositol-P-ceramide D (C26) + H2O <=> 1D-myo-inositol 3-phosphate + ceramide-4 (C26)  (mitochondrion)
   Genes: YALI0D18458g

1268. IPS phospholipase C
   mannosylinositol phosphorylceramide D (C26) + H2O <=> mannose-1D-myo-inositol 1-phosphate + ceramide-4 (C26)  (mitochondrion)
   Genes: YALI0D18458g

1269. IPS phospholipase C
   inositol phosphomannosylinositol phosphoceramide D (C26) + H2O <=> mannose-(1D-myo-inositol 1-phosphate)2 + ceramide-4 (C26)  (mitochondrion)
   Genes: YALI0D18458g

1270. IPS phospholipase C
   inositol phosphomannosylinositol phosphoceramide A (C24) + H2O <=> mannose-(1D-myo-inositol 1-phosphate)2 + ceramide-1 (C24)  (mitochondrion)
   Genes: YALI0D18458g

1271. IPS phospholipase C
   mannosylinositol phosphorylceramide A (C24) + H2O <=> mannose-1D-myo-inositol 1-phosphate + ceramide-1 (C24)  (mitochondrion)
   Genes: YALI0D18458g

1272. IPS phospholipase C
   mannosylinositol phosphorylceramide A (C26) + H2O <=> mannose-1D-myo-inositol 1-phosphate + ceramide-1 (C26)  (mitochondrion)
   Genes: YALI0D18458g

1273. IPS phospholipase C
   inositol phosphomannosylinositol phosphoceramide A (C26) + H2O <=> mannose-(1D-myo-inositol 1-phosphate)2 + ceramide-1 (C26)  (mitochondrion)
   Genes: YALI0D18458g

1274. IPS phospholipase C
   inositol phosphomannosylinositol phosphoceramide B' (C24) + H2O <=> mannose-(1D-myo-inositol 1-phosphate)2 + ceramide-2' (C24)  (mitochondrion)
   Genes: YALI0D18458g

1275. IPS phospholipase C
   mannosylinositol phosphorylceramide B' (C24) + H2O <=> mannose-1D-myo-inositol 1-phosphate + ceramide-2' (C24)  (mitochondrion)
   Genes: YALI0D18458g

1276. IPS phospholipase C
   mannosylinositol phosphorylceramide B' (C26) + H2O <=> mannose-1D-myo-inositol 1-phosphate + ceramide-2' (C26)  (mitochondrion)
   Genes: YALI0D18458g

1277. IPS phospholipase C
   inositol phosphomannosylinositol phosphoceramide B' (C26) + H2O <=> mannose-(1D-myo-inositol 1-phosphate)2 + ceramide-2' (C26)  (mitochondrion)
   Genes: YALI0D18458g

1278. IPS phospholipase C
   inositol phosphomannosylinositol phosphoceramide B (C24) + H2O <=> mannose-(1D-myo-inositol 1-phosphate)2 + ceramide-2 (C24)  (mitochondrion)
   Genes: YALI0D18458g

1279. IPS phospholipase C
   mannosylinositol phosphorylceramide B (C24) + H2O <=> mannose-1D-myo-inositol 1-phosphate + ceramide-2 (C24)  (mitochondrion)
   Genes: YALI0D18458g

1280. IPS phospholipase C
   mannosylinositol phosphorylceramide B (C26) + H2O <=> mannose-1D-myo-inositol 1-phosphate + ceramide-2 (C26)  (mitochondrion)
   Genes: YALI0D18458g

1281. IPS phospholipase C
   inositol phosphomannosylinositol phosphoceramide B (C26) + H2O <=> mannose-(1D-myo-inositol 1-phosphate)2 + ceramide-2 (C26)  (mitochondrion)
   Genes: YALI0D18458g

1282. IPS phospholipase C
   inositol phosphomannosylinositol phosphoceramide C (C24) + H2O <=> mannose-(1D-myo-inositol 1-phosphate)2 + ceramide-3 (C24)  (mitochondrion)
   Genes: YALI0D18458g

1283. IPS phospholipase C
   mannosylinositol phosphorylceramide C (C24) + H2O <=> mannose-1D-myo-inositol 1-phosphate + ceramide-3 (C24)  (mitochondrion)
   Genes: YALI0D18458g

1284. IPS phospholipase C
   mannosylinositol phosphorylceramide C (C26) + H2O <=> mannose-1D-myo-inositol 1-phosphate + ceramide-3 (C26)  (mitochondrion)
   Genes: YALI0D18458g

1285. IPS phospholipase C
   inositol phosphomannosylinositol phosphoceramide C (C26) + H2O <=> mannose-(1D-myo-inositol 1-phosphate)2 + ceramide-3 (C26)  (mitochondrion)
   Genes: YALI0D18458g

1286. IPS phospholipase C
   inositol phosphomannosylinositol phosphoceramide D (C24) + H2O <=> mannose-(1D-myo-inositol 1-phosphate)2 + ceramide-4 (C24)  (mitochondrion)
   Genes: YALI0D18458g

1287. IPS phospholipase C
   mannosylinositol phosphorylceramide D (C24) + H2O <=> mannose-1D-myo-inositol 1-phosphate + ceramide-4 (C24)  (mitochondrion)
   Genes: YALI0D18458g

1288. nucleoside diphosphate kinase
   ATP + GDP <=> ADP + GTP  (cytoplasm)
   Genes: YALI0F09229g

1289. acid phosphatase (secreted)
   FMN + H2O <=> phosphate + riboflavin  (extracellular)
   Genes: YALI0C06930g

1290. ATP-citrate lyase
   citrate(3-) + CoA + ATP => acetyl-CoA + oxaloacetate(2-) + ADP + phosphate  (cytoplasm)
   Genes: YALI0E34793g and YALI0D24431g

1291. extracellular tributyrin hydrolysis
   tributyrin <=> dibutyrin + butyrate  (extracellular)
   Genes: YALI0A20350g

1292. extracellular dibutyrin hydrolysis
   dibutyrin <=> monobutyrate + butyrate  (extracellular)
   Genes: YALI0A20350g

1293. extracellular monobutyrate hydrolysis
   monobutyrate <=> butyrate + glycerol  (extracellular)
   Genes: YALI0D1984g and YALI0B09361g

1294. fatty-acid--CoA ligase (butyrate)
   butyrate + ATP + CoA <=> butyryl-CoA + AMP + pyrophosphate  (peroxisome)
   Genes: YALI0D17864g

1295. hydrogen peroxide reductase (thioredoxin)
   hydrogen peroxide + TRX1 => 2 H2O + YLR043C disulphide  (mitochondrion)
   Genes: YALI0F08195g and (YALI0F01496g or YALI0E23540g)

1296. thioredoxin reductase (NADPH)
   H+ + NADPH + YLR043C disulphide => NADP(+) + TRX1  (mitochondrion)
   Genes: YALI0E23540g and (YALI0D27126g or YALI0E18029g) and YALI0F01496g